# RELN-VLDLR-PI3K signaling pathway
KEGG network element N00963, Homo sapiens
Type: Reference

## Definition
RELN -> VLDLR == DAB1 -> PI3K -> PIP3 -> AKT -| (TSC1+TSC2) -| RHEB -> MTOR -> S6K

## Steps
Step 1: RELN activates VLDLR.
Step 2: VLDLR forms a complex with DAB1.
Step 3: DAB1 activates PI3K (PIK3CA, PIK3CB, PIK3CD).
Step 4: PI3K leads to PIP3 (Phosphatidylinositol-3, 4, 5-trisphosphate).
Step 5: PIP3 activates AKT (AKT1, AKT2, AKT3).
Step 6: AKT inhibits (TSC1+TSC2).
Step 7: (TSC1+TSC2) inhibits RHEB.
Step 8: RHEB activates MTOR.
Step 9: MTOR activates S6K (RPS6KB1, RPS6KB2).

## Metabolites
  Phosphatidylinositol-3,4,5-trisphosphate (C05981)

## Genes
  RELN; reelin (GeneID 5649)
  VLDLR; very low density lipoprotein receptor (GeneID 7436)
  DAB1; DAB adaptor protein 1 (GeneID 1600)
  PIK3CA; phosphatidylinositol-4,5-bisphosphate 3-kinase catalytic subunit alpha (GeneID 5290)
  PIK3CB; phosphatidylinositol-4,5-bisphosphate 3-kinase catalytic subunit beta (GeneID 5291)
  PIK3CD; phosphatidylinositol-4,5-bisphosphate 3-kinase catalytic subunit delta (GeneID 5293)
  AKT1; AKT serine/threonine kinase 1 (GeneID 207)
  AKT2; AKT serine/threonine kinase 2 (GeneID 208)
  AKT3; AKT serine/threonine kinase 3 (GeneID 10000)
  TSC1; TSC complex subunit 1 (GeneID 7248)
  TSC2; TSC complex subunit 2 (GeneID 7249)
  RHEB; Ras homolog, mTORC1 binding (GeneID 6009)
  MTOR; mechanistic target of rapamycin kinase (GeneID 2475)
  RPS6KB1; ribosomal protein S6 kinase B1 (GeneID 6198)
  RPS6KB2; ribosomal protein S6 kinase B2 (GeneID 6199)

## Network maps
  Spinocerebellar ataxia (nt06462)

## References
  Jossin Y and Goffinet AM. Reelin signals through phosphatidylinositol 3-kinase and Akt to control cortical development and through mTor to regulate dendritic growth. Mol Cell Biol 27:7113-24 (2007) doi:10.1128/MCB.00928-07
  Lee GH and D'Arcangelo G. New Insights into Reelin-Mediated Signaling Pathways. Front Cell Neurosci 10:122 (2016) doi:10.3389/fncel.2016.00122
